PathWhiz transport with no transporter recorded (Rattus norvegicus)

PE(20:3(5Z,8Z,11Z)/22:4(7Z,10Z,13Z,16Z)): Endoplasmic Reticulum Membrane => Mitochondrial membrane
PC(20:3(5Z,8Z,11Z)/22:4(7Z,10Z,13Z,16Z)): Endoplasmic Reticulum Membrane <=> Mitochondrial membrane
PE(20:3(5Z,8Z,11Z)/22:5(4Z,7Z,10Z,13Z,16Z)): Mitochondrial Inner Membrane => Mitochondrial membrane
PE(20:3(5Z,8Z,11Z)/22:5(4Z,7Z,10Z,13Z,16Z)): Endoplasmic Reticulum Membrane => Mitochondrial membrane
PC(20:3(5Z,8Z,11Z)/22:5(4Z,7Z,10Z,13Z,16Z)): Endoplasmic Reticulum Membrane <=> Mitochondrial membrane
PE(20:3(5Z,8Z,11Z)/22:5(7Z,10Z,13Z,16Z,19Z)): Mitochondrial Inner Membrane => Mitochondrial membrane
PE(20:3(5Z,8Z,11Z)/22:5(7Z,10Z,13Z,16Z,19Z)): Endoplasmic Reticulum Membrane => Mitochondrial membrane
PC(20:3(5Z,8Z,11Z)/22:5(7Z,10Z,13Z,16Z,19Z)): Endoplasmic Reticulum Membrane <=> Mitochondrial membrane
PE(20:3(5Z,8Z,11Z)/22:6(4Z,7Z,10Z,13Z,16Z,19Z)): Mitochondrial Inner Membrane => Mitochondrial membrane
PE(20:3(5Z,8Z,11Z)/22:6(4Z,7Z,10Z,13Z,16Z,19Z)): Endoplasmic Reticulum Membrane => Mitochondrial membrane
PC(20:3(5Z,8Z,11Z)/22:6(4Z,7Z,10Z,13Z,16Z,19Z)): Endoplasmic Reticulum Membrane <=> Mitochondrial membrane
PE(20:3(5Z,8Z,11Z)/24:0): Mitochondrial Inner Membrane => Mitochondrial membrane
PE(20:3(5Z,8Z,11Z)/24:0): Endoplasmic Reticulum Membrane => Mitochondrial membrane
PC(20:3(5Z,8Z,11Z)/24:0): Endoplasmic Reticulum Membrane <=> Mitochondrial membrane
PE(20:3(5Z,8Z,11Z)/24:1(15Z)): Mitochondrial Inner Membrane => Mitochondrial membrane
PE(20:3(5Z,8Z,11Z)/24:1(15Z)): Endoplasmic Reticulum Membrane => Mitochondrial membrane
PC(20:3(5Z,8Z,11Z)/24:1(15Z)): Endoplasmic Reticulum Membrane <=> Mitochondrial membrane
PE(20:3(8Z,11Z,14Z)/20:3(8Z,11Z,14Z)): Mitochondrial Inner Membrane => Mitochondrial membrane
PE(20:3(8Z,11Z,14Z)/20:3(8Z,11Z,14Z)): Endoplasmic Reticulum Membrane => Mitochondrial membrane
PC(20:3(8Z,11Z,14Z)/20:3(8Z,11Z,14Z)): Endoplasmic Reticulum Membrane <=> Mitochondrial membrane
PE(20:3(8Z,11Z,14Z)/20:4(5Z,8Z,11Z,14Z)): Mitochondrial Inner Membrane => Mitochondrial membrane
PE(20:3(8Z,11Z,14Z)/20:4(5Z,8Z,11Z,14Z)): Endoplasmic Reticulum Membrane => Mitochondrial membrane
PC(20:3(8Z,11Z,14Z)/20:4(5Z,8Z,11Z,14Z)): Endoplasmic Reticulum Membrane <=> Mitochondrial membrane
PE(20:3(8Z,11Z,14Z)/20:4(8Z,11Z,14Z,17Z)): Mitochondrial Inner Membrane => Mitochondrial membrane
PE(20:3(8Z,11Z,14Z)/20:4(8Z,11Z,14Z,17Z)): Endoplasmic Reticulum Membrane => Mitochondrial membrane
PC(20:3(8Z,11Z,14Z)/20:4(8Z,11Z,14Z,17Z)): Endoplasmic Reticulum Membrane <=> Mitochondrial membrane
PE(20:3(8Z,11Z,14Z)/20:5(5Z,8Z,11Z,14Z,17Z)): Mitochondrial Inner Membrane => Mitochondrial membrane
PE(20:3(8Z,11Z,14Z)/20:5(5Z,8Z,11Z,14Z,17Z)): Endoplasmic Reticulum Membrane => Mitochondrial membrane
PC(20:3(8Z,11Z,14Z)/20:5(5Z,8Z,11Z,14Z,17Z)): Endoplasmic Reticulum Membrane <=> Mitochondrial membrane
PE(20:3(8Z,11Z,14Z)/22:0): Mitochondrial Inner Membrane => Mitochondrial membrane
PE(20:3(8Z,11Z,14Z)/22:0): Endoplasmic Reticulum Membrane => Mitochondrial membrane
PC(20:3(8Z,11Z,14Z)/22:0): Endoplasmic Reticulum Membrane <=> Mitochondrial membrane
PE(20:3(8Z,11Z,14Z)/22:1(13Z)): Mitochondrial Inner Membrane => Mitochondrial membrane
PE(20:3(8Z,11Z,14Z)/22:1(13Z)): Endoplasmic Reticulum Membrane => Mitochondrial membrane
PC(20:3(8Z,11Z,14Z)/22:1(13Z)): Endoplasmic Reticulum Membrane <=> Mitochondrial membrane
PE(20:3(8Z,11Z,14Z)/22:2(13Z,16Z)): Mitochondrial Inner Membrane => Mitochondrial membrane
PE(20:3(8Z,11Z,14Z)/22:2(13Z,16Z)): Endoplasmic Reticulum Membrane => Mitochondrial membrane
PC(20:3(8Z,11Z,14Z)/22:2(13Z,16Z)): Endoplasmic Reticulum Membrane <=> Mitochondrial membrane
PE(20:3(8Z,11Z,14Z)/22:4(7Z,10Z,13Z,16Z)): Mitochondrial Inner Membrane => Mitochondrial membrane
PE(20:3(8Z,11Z,14Z)/22:4(7Z,10Z,13Z,16Z)): Endoplasmic Reticulum Membrane => Mitochondrial membrane
PC(20:3(8Z,11Z,14Z)/22:4(7Z,10Z,13Z,16Z)): Endoplasmic Reticulum Membrane <=> Mitochondrial membrane
PE(20:3(8Z,11Z,14Z)/22:5(4Z,7Z,10Z,13Z,16Z)): Mitochondrial Inner Membrane => Mitochondrial membrane
PE(20:3(8Z,11Z,14Z)/22:5(4Z,7Z,10Z,13Z,16Z)): Endoplasmic Reticulum Membrane => Mitochondrial membrane
PC(20:3(8Z,11Z,14Z)/22:5(4Z,7Z,10Z,13Z,16Z)): Endoplasmic Reticulum Membrane <=> Mitochondrial membrane
PE(20:3(8Z,11Z,14Z)/22:5(7Z,10Z,13Z,16Z,19Z)): Mitochondrial Inner Membrane => Mitochondrial membrane
PE(20:3(8Z,11Z,14Z)/22:5(7Z,10Z,13Z,16Z,19Z)): Endoplasmic Reticulum Membrane => Mitochondrial membrane
PC(20:3(8Z,11Z,14Z)/22:5(7Z,10Z,13Z,16Z,19Z)): Endoplasmic Reticulum Membrane <=> Mitochondrial membrane
PE(20:3(8Z,11Z,14Z)/22:6(4Z,7Z,10Z,13Z,16Z,19Z)): Mitochondrial Inner Membrane => Mitochondrial membrane
PE(20:3(8Z,11Z,14Z)/22:6(4Z,7Z,10Z,13Z,16Z,19Z)): Endoplasmic Reticulum Membrane => Mitochondrial membrane
PC(20:3(8Z,11Z,14Z)/22:6(4Z,7Z,10Z,13Z,16Z,19Z)): Endoplasmic Reticulum Membrane <=> Mitochondrial membrane
PE(20:3(8Z,11Z,14Z)/24:0): Mitochondrial Inner Membrane => Mitochondrial membrane
PE(20:3(8Z,11Z,14Z)/24:0): Endoplasmic Reticulum Membrane => Mitochondrial membrane
PC(20:3(8Z,11Z,14Z)/24:0): Endoplasmic Reticulum Membrane <=> Mitochondrial membrane
PE(20:3(8Z,11Z,14Z)/24:1(15Z)): Mitochondrial Inner Membrane => Mitochondrial membrane
PE(20:3(8Z,11Z,14Z)/24:1(15Z)): Endoplasmic Reticulum Membrane => Mitochondrial membrane
PC(20:3(8Z,11Z,14Z)/24:1(15Z)): Endoplasmic Reticulum Membrane <=> Mitochondrial membrane
PE(20:4(5Z,8Z,11Z,14Z)/20:4(5Z,8Z,11Z,14Z)): Mitochondrial Inner Membrane => Mitochondrial membrane
PE(20:4(5Z,8Z,11Z,14Z)/20:4(5Z,8Z,11Z,14Z)): Endoplasmic Reticulum Membrane => Mitochondrial membrane
PC(20:4(5Z,8Z,11Z,14Z)/20:4(5Z,8Z,11Z,14Z)): Endoplasmic Reticulum Membrane <=> Mitochondrial membrane
PE(20:4(5Z,8Z,11Z,14Z)/20:4(8Z,11Z,14Z,17Z)): Mitochondrial Inner Membrane => Mitochondrial membrane
PE(20:4(5Z,8Z,11Z,14Z)/20:4(8Z,11Z,14Z,17Z)): Endoplasmic Reticulum Membrane => Mitochondrial membrane
PC(20:4(5Z,8Z,11Z,14Z)/20:4(8Z,11Z,14Z,17Z)): Endoplasmic Reticulum Membrane <=> Mitochondrial membrane
PE(20:4(5Z,8Z,11Z,14Z)/20:5(5Z,8Z,11Z,14Z,17Z)): Mitochondrial Inner Membrane => Mitochondrial membrane
PE(20:4(5Z,8Z,11Z,14Z)/20:5(5Z,8Z,11Z,14Z,17Z)): Endoplasmic Reticulum Membrane => Mitochondrial membrane
PC(20:4(5Z,8Z,11Z,14Z)/20:5(5Z,8Z,11Z,14Z,17Z)): Endoplasmic Reticulum Membrane <=> Mitochondrial membrane
PE(20:4(5Z,8Z,11Z,14Z)/22:0): Mitochondrial Inner Membrane => Mitochondrial membrane
PE(20:4(5Z,8Z,11Z,14Z)/22:0): Endoplasmic Reticulum Membrane => Mitochondrial membrane
PC(20:4(5Z,8Z,11Z,14Z)/22:0): Endoplasmic Reticulum Membrane <=> Mitochondrial membrane
PE(20:4(5Z,8Z,11Z,14Z)/22:1(13Z)): Mitochondrial Inner Membrane => Mitochondrial membrane
PE(20:4(5Z,8Z,11Z,14Z)/22:1(13Z)): Endoplasmic Reticulum Membrane => Mitochondrial membrane
PC(20:4(5Z,8Z,11Z,14Z)/22:1(13Z)): Endoplasmic Reticulum Membrane <=> Mitochondrial membrane
PE(20:4(5Z,8Z,11Z,14Z)/22:2(13Z,16Z)): Mitochondrial Inner Membrane => Mitochondrial membrane
PE(20:4(5Z,8Z,11Z,14Z)/22:2(13Z,16Z)): Endoplasmic Reticulum Membrane => Mitochondrial membrane
PC(20:4(5Z,8Z,11Z,14Z)/22:2(13Z,16Z)): Endoplasmic Reticulum Membrane <=> Mitochondrial membrane
PE(20:4(5Z,8Z,11Z,14Z)/22:4(7Z,10Z,13Z,16Z)): Mitochondrial Inner Membrane => Mitochondrial membrane
PE(20:4(5Z,8Z,11Z,14Z)/22:4(7Z,10Z,13Z,16Z)): Endoplasmic Reticulum Membrane => Mitochondrial membrane
PC(20:4(5Z,8Z,11Z,14Z)/22:4(7Z,10Z,13Z,16Z)): Endoplasmic Reticulum Membrane <=> Mitochondrial membrane
PE(20:4(5Z,8Z,11Z,14Z)/22:5(4Z,7Z,10Z,13Z,16Z)): Mitochondrial Inner Membrane => Mitochondrial membrane
PE(20:4(5Z,8Z,11Z,14Z)/22:5(4Z,7Z,10Z,13Z,16Z)): Endoplasmic Reticulum Membrane => Mitochondrial membrane
PC(20:4(5Z,8Z,11Z,14Z)/22:5(4Z,7Z,10Z,13Z,16Z)): Endoplasmic Reticulum Membrane <=> Mitochondrial membrane
PE(20:4(5Z,8Z,11Z,14Z)/22:5(7Z,10Z,13Z,16Z,19Z)): Mitochondrial Inner Membrane => Mitochondrial membrane
PE(20:4(5Z,8Z,11Z,14Z)/22:5(7Z,10Z,13Z,16Z,19Z)): Endoplasmic Reticulum Membrane => Mitochondrial membrane
PC(20:4(5Z,8Z,11Z,14Z)/22:5(7Z,10Z,13Z,16Z,19Z)): Endoplasmic Reticulum Membrane <=> Mitochondrial membrane
PE(20:4(5Z,8Z,11Z,14Z)/22:6(4Z,7Z,10Z,13Z,16Z,19Z)): Mitochondrial Inner Membrane => Mitochondrial membrane
PE(20:4(5Z,8Z,11Z,14Z)/22:6(4Z,7Z,10Z,13Z,16Z,19Z)): Endoplasmic Reticulum Membrane => Mitochondrial membrane
PC(20:4(5Z,8Z,11Z,14Z)/22:6(4Z,7Z,10Z,13Z,16Z,19Z)): Endoplasmic Reticulum Membrane <=> Mitochondrial membrane
PE(20:4(5Z,8Z,11Z,14Z)/24:0): Mitochondrial Inner Membrane => Mitochondrial membrane
PE(20:4(5Z,8Z,11Z,14Z)/24:0): Endoplasmic Reticulum Membrane => Mitochondrial membrane
PC(20:4(5Z,8Z,11Z,14Z)/24:0): Endoplasmic Reticulum Membrane <=> Mitochondrial membrane
PE(20:4(5Z,8Z,11Z,14Z)/24:1(15Z)): Mitochondrial Inner Membrane => Mitochondrial membrane
PE(20:4(5Z,8Z,11Z,14Z)/24:1(15Z)): Endoplasmic Reticulum Membrane => Mitochondrial membrane